Possible Homo sapiens genes, matched automatically to the figure's text: ATR, ATM, MGMT, MPG

Caption: Mechanism of TMZ-induced cytotoxicity and cellular senescence and possible mode of interaction of TMZ and IR. MGMT and IR inhibiting the cytotoxic pathway are indicated. DDR: DNA damage response involving the kinases ATR, ATM and the transcription factor p53. (A) Genotoxic pathway triggered by O6MeG; futile MMR cycle model. (B) MMR and BER of N-methylation lesions cooperate in inducing DSBs. (C) MMR and BER of oxidative lesions cooperate in inducing DSBs. (D) DSBs are formed in overlapping base excision repair patches of lesions induced by TMZ and radiation. BER, long-patch base excision repair; MPG, N-methylpurine-DNA glycosylase; OGG1, 8-oxo-guanine-DNA glycosylase.
Paper: Temozolomide – Just a Radiosensitizer?. Bernd Kaina, et al. Front Oncol. 2022;12:912821. PMC9246413, F2
Pathway figure: Temozolomide – Just a Radiosensitizer?
